Plant-Arabinogalactans-I (cpd37241) in ModelSEED biochemistry

formula C39H64O33R2, charge 0; SMILES *O[C@@H]1O[C@H](CO)[C@H](O[C@@H]2O[C@H](CO)[C@H](O[C@@H]3O[C@H](CO)[C@H](O[C@@H]4O[C@H](CO)[C@H](O*)[C@H](O)[C@H]4O)[C@H](O)[C@H]3O)[C@H](O[C@@H]3O[C@@H](CO[C@@H]4O[C@@H](CO[C@@H]5O[C@@H](CO)[C@H](O)[C@H]5O)[C@H](O)[C@H]4O)[C@H](O)[C@H]3O)[C@H]2O)[C@H](O)[C@H]1O

Synonyms: AGI; a type I plant arabinogalactan; type I AG; type I arabinogalactan

MetaCyc Plant-Arabinogalactans-I

Consumed in:
- H2O + Plant-Arabinogalactans-I <=> a-galctotetrose (rxn40784, EC 3.2.1.89)
- H2O + Plant-Arabinogalactans-I <=> 2 (1->4)-beta-D-galactotetraose (rxn58129)